iML1515: Nitrogen Metabolism
Organism: Escherichia coli str. K-12 substr. MG1655
17 reactions and 19 genes.

- Allantoin + H2O => Allantoate + H+ in the cytosol. Allantoinase (EC 3.5.2.5), encoded by allB.
- Allantoate + H2O + 2 H+ => CO2 + Ammonium + S-ureidoglycine in the cytosol. Allantoate amidinohydrolase, encoded by allC.
- H2O + S-ureidoglycine => Ammonium + (-)-Ureidoglycolate in the cytosol. Ureidoglycine aminohydrolase, encoded by allE.
- H2O + 2 H+ + (-)-Ureidoglycolate => CO2 + Glyoxylate + 2 Ammonium in the cytosol. Ureidoglycolate hydrolase (EC 3.5.3.19, 3.5.1.116), encoded by allA.
- Cyanate + 3 H+ + Bicarbonate => 2 CO2 + Ammonium in the cytosol. Cyanate aminohydrolase (EC 4.2.1.104), encoded by cynS.
- ATP + CO2 + Ammonium <=> ADP + Carbamoyl phosphate + 2 H+ in the cytosol. Carbamate kinase (EC 2.7.2.2), encoded by ybcF.
- Nitrate [periplasm] + Ubiquinol-8 [cytosol] => H2O [periplasm] + Nitrite [periplasm] + Ubiquinone-8 [cytosol]. Nitrate reductase (Ubiquinol-8), encoded by napG and napC and napH and (napA and napB).
- 2 H+ [periplasm] + 3 Menaquinol 8 [cytosol] + Nitrite [periplasm] => 2 H2O [periplasm] + 3 Menaquinone 8 [cytosol] + Ammonium [periplasm]. Nitrite Reductase (Menaquinole-8, periplasm), encoded by nrfA and nrfB and nrfC and nrfD.
- 2 H+ [periplasm] + Nitrite [periplasm] + 3 Ubiquinol-8 [cytosol] => 2 H2O [periplasm] + Ammonium [periplasm] + 3 Ubiquinone-8 [cytosol]. Nitrite Reductase (Ubiquinole-8, periplasm), encoded by nrfA and nrfB and nrfC and nrfD.
- Menaquinol 8 [cytosol] + Nitrate [periplasm] => H2O [periplasm] + Menaquinone 8 [cytosol] + Nitrite [periplasm]. Nitrate reductase (Menaquinol-8) (periplasm) (EC 1.7.99.4), encoded by (napA and napB) and napC.
- Nicotinamide adenine dinucleotide phosphate - reduced + 2 Nitric oxide + 2 O2 => H+ + Nicotinamide adenine dinucleotide phosphate + 2 Nitrate in the cytosol. Nitric oxide dioxygenase (EC 1.14.12.17), encoded by hmp.
- Nicotinamide adenine dinucleotide - reduced + 2 Nitric oxide + 2 O2 => H+ + Nicotinamide adenine dinucleotide + 2 Nitrate in the cytosol. Nitric oxide dioxygenase (EC 1.14.12.17), encoded by hmp.
- H+ + Nicotinamide adenine dinucleotide - reduced + 2 Nitric oxide => H2O + Nitrous oxide + Nicotinamide adenine dinucleotide in the cytosol. NADH:flavorubredoxin oxidoreductase (EC 1.7.1.14), encoded by norW and norV.
- Dopamine + H2O + O2 => 3,4-Dihydroxyphenylacetaldehyde + Hydrogen peroxide + Ammonium in the periplasm. 4-(2-Aminoethyl)-1,2-benzenediol:oxygen oxidoreductase(deaminating)(flavin-containing) (EC 1.4.3.4, 1.4.9.2, 1.4.3.21, 1.4.99.4), encoded by tynA.
- H2O + O2 + Tyramine => 4-Hydroxyphenylacetaldehyde + Hydrogen peroxide + Ammonium in the periplasm. Tyramine:oxygen oxidoreductase(deaminating)(flavin-containing) (periplasm) (EC 1.4.3.4, 1.4.3.22, 1.4.9.2, 1.4.3.21, 1.4.99.4), encoded by tynA.
- H2O + O2 + Phenethylamine => Hydrogen peroxide + Ammonium + Phenylacetaldehyde in the periplasm. Phenethylamine oxidase (EC 1.4.3.4, 1.4.3.22, 1.4.3.21, 1.4.3.6), encoded by tynA.
- Oxalureate + Phosphate => Carbamoyl phosphate + Oxamate in the cytosol. Oxamate transcarbamoylase (EC 2.1.3.5), no gene assigned.